MNXR134155: UMP/CMP kinase

Reaction: CMP (MNXM1103302) + dATP (MNXM286) = CDP + dADP (MNXM735047)
Not balanced or not checked.
Compounds:
- CMP (MNXM1103302; chebi:60377), C9H12N3O8P, charge -2, SMILES NC1=NC(=O)N([C@@H]2O[C@H](COP(=O)([O-])[O-])[C@@H](O)[C@H]2O)C=C1
- dATP (MNXM286; chebi:61404), C10H12N5O12P3, charge -4, SMILES NC1=NC=NC2=C1N=CN2[C@H]1C[C@H](O)[C@@H](COP(=O)([O-])OP(=O)([O-])OP(=O)([O-])[O-])O1
- CDP (named as in the source reaction)
- dADP (MNXM735047; chebi:57667), C10H12N5O9P2, charge -3, SMILES NC1=NC=NC2=C1N=CN2[C@H]1C[C@H](O)[C@@H](COP(=O)([O-])OP(=O)([O-])[O-])O1
EC numbers: 2.7.4.14 (UMP/CMP kinase)

The same reaction in each source database:
- SABIO-RK 9970: CMP + dATP = CDP + dADP
